# TSPYL5
Organism: Homo sapiens
Identifier: Q86VY4
Protein name: Testis-specific Y-encoded-like protein 5

Regulation collected from pathway and interaction resources:
Phosphorylation at Thr120 by AKT1 [PhosphoSite]

Intercellular roles and location: intracellular